A human signalling or metabolic network element (an asterisk marks a variant)

Definition:
TAX -> (MAPK8,MAPK9,MAPK10) -> JUN => MMP7

Steps:
Step 1: TAX (tax) activates (MAPK8,MAPK9,MAPK10).
Step 2: (MAPK8,MAPK9,MAPK10) activates JUN.
Step 3: JUN induces expression of MMP7.

Perturbants:
* K21857 (TAX)  tax; HTLV protein Tax-1

Genes:
* MAPK8; mitogen-activated protein kinase 8 (GeneID 5599)
* MAPK9; mitogen-activated protein kinase 9 (GeneID 5601)
* MAPK10; mitogen-activated protein kinase 10 (GeneID 5602)
* JUN; Jun proto-oncogene, AP-1 transcription factor subunit (GeneID 3725)
* MMP7; matrix metallopeptidase 7 (GeneID 4316)

This network is HTLV-1 Tax to TNF-JNK signaling pathway.
KEGG network element N00503, Homo sapiens
Type: Pathogen

Network maps:
* TNF signaling (nt06516)
* TNF signaling (cancer) (nt06223)
* Human T-cell leukemia virus 1 (HTLV-1) (nt06160)

Pathways:
* Human T-cell leukemia virus 1 infection (hsa05166)

Diseases:
* Adult T-cell leukemia (H00009)

References:
* Geleziunas R et al. Human T-cell leukemia virus type 1 Tax induction of NF-kappaB involves activation of the IkappaB kinase alpha (IKKalpha) and IKKbeta cellular kinases. Mol Cell Biol 18:5157-65 (1998) PMID:9710600
* Nakachi S et al. Human T-cell leukemia virus type 1 tax transactivates the matrix metalloproteinase 7 gene via JunD/AP-1 signaling. Biochim Biophys Acta 1813:731-41 (2011) doi:10.1016/j.bbamcr.2011.02.002
